# Sevabertinib
KEGG drug group DG03348

## Class
  Antineoplastic
  DG01918  Tyrosine kinase inhibitor
  DG01917  Receptor tyrosine kinase inhibitor
  Metabolizing enzyme substrate
  DG01891  CYP1A1 substrate
  DG01633  CYP3A/CYP3A4 substrate

## Members
  D13098  Sevabertinib (USAN)
  D13116  Sevabertinib hydrate (JAN)  <JP/US>

## Comment
  ATC code: L01EH06
